Organism: Akkermansia muciniphila ATCC BAA-835
EC: 3.2.1.52
Specific function: Potentially capable of cleaving the specific glycoside linkages in the process of mucin degradation in human intestinal tract (Probable). Hydrolyzes synthetic substrate pNP-beta-GlcNAc with high activity and pNP-beta-GalNAc to a lot lesser extent. Does not hydrolyze pNP-alpha-GalNAc.
Domains: Glyco_hydro_20 (PF00728), Glyco_hydro_20b (PF02838)

Pathways
Amino sugar and nucleotide sugar metabolism (map00520); Other glycan degradation (map00511)

Gene Ontology
Biological process: carbohydrate metabolic process
Molecular function: beta-N-acetylhexosaminidase activity; N-acetyl-beta-D-galactosaminidase activity

References
PMID 21390229, PMID 31345574

Protein: Beta-hexosaminidase Amuc_2136 (gene (GENBANK) GLYCOSIDE HYDROLASE, UniProt B2UPR7, HMDBP13969); also called Beta-N-acetylhexosaminidase Am2136